ArgR regulon
Streptococcus gordonii str. Challis substr. CH1, RegPrecise 3

Biological process: Arginine biosynthesis; Arginine degradation
Effector: Arginine
Regulator family: ArgR
Regulator locus tag: SGO_1588, SGO_2057, SGO_0697
Regulog: ArgR - Streptococcaceae
Regulator type: Transcription factor
Regulation mode: repressor, activator
Size: 13 genes in 5 operons
Method: comparative genomics reconstruction; positions are relative to the first gene's start codon

Regulated operons:
Operon argG-argH
  Site: AATGTTTAAAAATACAAA at -42 (score 5)
  argG (SGO_0175): Argininosuccinate synthase (EC 6.3.4.5)
  argH (SGO_0176): Argininosuccinate lyase (EC 4.3.2.1)
Operon argS
  Site: GTTGTATATTTATACTCT at -115 (score 4.1)
  argS (SGO_2058): Arginyl-tRNA synthetase (EC 6.1.1.19)
Operon argC-argJ-argB-argD
  Site: TTTGTATAAAAATACAAA at -87 (score 5.5)
  argC (SGO_1569): N-acetyl-gamma-glutamyl-phosphate reductase (EC 1.2.1.38)
  argJ (SGO_1568): Glutamate N-acetyltransferase (EC 2.3.1.35) / N-acetylglutamate synthase (EC 2.3.1.1)
  argB (SGO_1567): Acetylglutamate kinase (EC 2.7.2.8)
  argD (SGO_1566): Acetylornithine aminotransferase (EC 2.6.1.11)
Operon argR1
  Site: AGAGTATAAATATACAAC at -31 (score 5.5)
  argR1 (SGO_2057): Arginine metabolism transcriptional regulator ArgR, ArgR family
Operon arcA-arcB-arcC-arcD-arcT
  Site: ATTTTATAAAAAAATAAA at -221 (score 4.1)
  arcA (SGO_1593): Arginine deiminase (EC 3.5.3.6)
  arcB (SGO_1592): Ornithine carbamoyltransferase (EC 2.1.3.3)
  arcC (SGO_1591): Carbamate kinase (EC 2.7.2.2)
  arcD (SGO_1590): Arginine/ornithine antiporter
  arcT (SGO_1589): acetylornithine deacetylase/Succinyl-diaminopimelate desuccinylase
